VIM: pathway-derived functional interactions
Reactome functional interaction network. Organism: Homo sapiens.

- VIM is acted on by [activation, catalysis] CASP3, CASP6, CASP7.
- VIM is acted on by [activation] AURKB.
- VIM is acted on by [catalysis, same complex, shared input] MYH3, MYH6, MYH8, MYL1, MYL2, MYL3, MYL4.
- VIM is acted on by [catalysis] CASP8.
- VIM is acted on by [expression control] CEBPB, CTCF, EP300, ETV4, GATA2, KCNH2, RAD21, YY1.
- VIM is functionally linked, without direction, to [same complex] ACTN2, ACTN3, DES, DMD, MYBPC1, MYBPC2, MYBPC3, NEB, TCAP, TMOD1, TNNC1, TNNC2, TNNI1, TNNI2, TNNI3, TNNT1, TNNT2, TNNT3, TPM1, TPM2, TPM3, TPM4, TTN.